EC 3.2.1.51: alpha-L-fucosidase

Other names: Alpha-L-fucoside fucohydrolase
Class: Hydrolases (EC 3.-.-.-) > Glycosylases (EC 3.2.-.-) > Glycosidases, i.e. enzymes hydrolyzing O- and S-glycosyl compounds (EC 3.2.1.-)
Reaction catalysed:
- an alpha-L-fucoside + H2O = L-fucose + an alcohol
Rhea reactions: an alpha-L-fucoside + H2O = L-fucose + an alcohol (RHEA:12288)

Swiss-Prot proteins (21 in 16 organisms):
- Arabidopsis thaliana (Mouse-ear cress): FUC1 (Q8GW72), FUC95A (Q8L7W8), FXG1 (Q9FXE5)
- Aspergillus nidulans (strain FGSC A4 / ATCC 38163 / CBS 112.46 / NRRL 194 / M139) (Emericella nidulans): afcA (Q5AU81)
- Aspergillus niger (strain ATCC MYA-4892 / CBS 513.88 / FGSC A1513): afcA (A2R797)
- Aspergillus oryzae (strain ATCC 42149 / RIB 40) (Yellow koji mold): afcA (Q2USL3)
- Bos taurus (Bovine): FUCA1 (Q2KIM0)
- Branchiostoma floridae (Florida lancelet) (Amphioxus): BRAFLDRAFT_56888 (C3YWU0)
- Caenorhabditis elegans: W03G11.3 (P49713)
- Canis lupus familiaris (Dog) (Canis familiaris): FUCA1 (P48300)
- Dictyostelium discoideum (Social amoeba): alfA (P10901)
- Drosophila melanogaster (Fruit fly): Fuca (Q9VTJ4)
- Homo sapiens (Human): FUCA2 (Q9BTY2), FUCA1 (P04066)
- Macaca fascicularis (Crab-eating macaque) (Cynomolgus monkey): FUCA1 (Q60HF8)
- Mus musculus (Mouse): Fuca2 (Q99KR8), Fuca1 (Q99LJ1)
- Oryza sativa subsp. japonica (Rice): Os04g0560400 (Q7XUR3)
- Pongo abelii (Sumatran orangutan) (Pongo pygmaeus abelii): FUCA2 (Q5RFI5)
- Rattus norvegicus (Rat): Fuca2 (Q6AYS4), Fuca1 (P17164)
